# mmu-miR-155-5p

Organism: Rattus norvegicus
Source: miRTarBase
Content: experimentally tested microRNA to target interactions; genes are those of the organism named

Repressed targets with strong evidence (1):
- Pmaip1 (phorbol-12-myristate-13-acetate-induced protein 1): ChIP-seq, Luciferase reporter assay (site AGCAUUA); PMID 23572582
